alginate O-acetyltransferase complex protein AlgF
KEGG ortholog K19296
Symbol: algF

Pathways:
Exopolysaccharide biosynthesis (map00543)

Genes in model organisms:
Pseudomonas aeruginosa PAO1: algF

References:
Franklin MJ and Ohman DE. Identification of algI and algJ in the Pseudomonas aeruginosa alginate biosynthetic gene cluster which are required for alginate O acetylation. J Bacteriol 178:2186-95 (1996) PMID:8636017
